pinocembrin
Apis mellifera, Comparative Toxicogenomics Database, MeSH C016063

Effects on cell and tissue processes:
- pinocembrin results in increased xenobiotic metabolic process, in Intestines (PMID 23630255)
